Variant: GHSR mutation
KEGG variant 2693v1, Homo sapiens
Type: Loss of function
Gene: GHSR  growth hormone secretagogue receptor type 1 isoform 1a

Variations
mutations; OmimVar: 601898

Networks
GHRH-GH-IGF signaling (nt06324)

Diseases
Growth hormone deficiency (H00254)

References
Pantel J et al. Recessive isolated growth hormone deficiency and mutations in the ghrelin receptor. J Clin Endocrinol Metab 94:4334-41 (2009) PMID:19789204
